VEGFA (vascular endothelial growth factor A)
Signalling relations curated in SPIKE. Organism: Homo sapiens.

- Upstream: MIR126 inhibits (-) VEGFA. Luciferase activity assay [Liu 2009, PMID 19223090]
- Upstream: MIR205 inhibits (-) VEGFA. ELISA [Wu 2009, PMID 19238171] [Ye 2008, PMID 18320040]
- Upstream: MIR504 inhibits (-) VEGFA. ELISA [Ye 2008, PMID 18320040]
- Upstream: MIR34A inhibits (-) VEGFA. ELISA [Ye 2008, PMID 18320040]
- Upstream: MIR520H inhibits (-) VEGFA. ELISA [Ye 2008, PMID 18320040]
- Upstream: MIR520G inhibits (-) VEGFA. ELISA [Ye 2008, PMID 18320040]
- Upstream: MIR147A inhibits (-) VEGFA. activity assay [Ye 2008, PMID 18320040]
- Upstream: MIR17 inhibits (-) VEGFA. activity assay [Ye 2008, PMID 18320040]
- Upstream: MIR372 inhibits (-) VEGFA. activity assay [Ye 2008, PMID 18320040]
- Upstream: MIR15A inhibits (-) VEGFA. activity assay [Ye 2008, PMID 18320040]
- Upstream: HIF-1 activates (+) VEGFA by transcription regulation [Elser 2008, PMID 18314489]
- Upstream: TWIST1 regulates (effect not stated) VEGFA by transcription regulation [Mironchik 2005, PMID 16322226]
- Upstream: FOXM1 regulates (effect not stated) VEGFA by transcription regulation [Zhang 2008, PMID 18974115]
- Upstream: ELAVL1 activates (+) VEGFA by mrna stability [Sakuma 2008, PMID 18317686]
- Upstream: HIF1A/ARNT regulates (effect not stated) VEGFA by transcription regulation [Liu 1995, PMID 7641334]
- Upstream: SP1 activates (+) VEGFA by transcription regulation [Song 2009, PMID 19147754]
- Upstream: HHEX regulates (effect not stated) VEGFA by transcription regulation [Guo 2003, PMID 12791650]
- Interacts with: FLT1 (Y2H) [PMID 17145710]; OPTN [PMID 17222790]; KDR [PMID 16763549]; NRP1 (Y2H) [PMID 16763549, 17145710]